# Parp2 (poly (ADP-ribose) polymerase family, member 2)

Organism: Mus musculus
Source: PhosphoSitePlus regulatory sites

Modified sites with a known effect (2):
- K36 acetylation: EDDSPPGkKMRTCQR | function: molecular association, regulation; intracellular localization; enzymatic activity, inhibited | other binding: DNA (disrupted) | PMID 18436469
- K37 acetylation: DDSPPGKkMRTCQRK | function: molecular association, regulation; intracellular localization; enzymatic activity, inhibited | other binding: DNA (disrupted) | PMID 18436469

Protein type: DNA repair, damage; EC 2.4.2.30; Transferase
UniProt: O88554
